An enzyme

## Reaction
  hexadecanol + NAD+ = hexadecanal + NADH + H+

## Reactions in KEGG
  1-Hexadecanol + NAD+ <=> Hexadecanal + NADH + H+ (R02462)

## Substrates
  hexadecanol; NAD+

## Products
  hexadecanal; NADH; H+

This enzyme is hexadecanol dehydrogenase.
EC 1.1.1.164
Class: Oxidoreductases > Acting on the CH-OH group of donors > With NAD+ or NADP+ as acceptor
Systematic name: hexadecanol:NAD+ oxidoreductase

## Comment
  The liver enzyme acts on long-chain alcohols from C8 to C16. The Euglena enzyme also oxidizes the corresponding aldehydes to fatty acids.

## History
  EC 1.1.1.164 created 1976

## References
  Kolattukudy PE. Reduction of fatty acids to alcohols by cell-free preparations of Euglena gracilis. Biochemistry 9:1095-102 (1970) PMID:4313936
  Stoffel W et al. Metabolism of sphingosine bases. XIV. Sphinganine (dihydrosphingosine), an effective donor of the alk-1-enyl chain of plasmalogens. Hoppe Seylers Z Physiol Chem 351:875-83 (1970) PMID:5432753
